Organism: Homo sapiens
Source: CollecTRI2
Regulator class: candidate transcription cofactor
Content: signed links from curated resources and from text mining of abstracts (ExTRI2); counts in brackets are statements of an increase or a decrease

Activated targets (5):
- ATR (ATR checkpoint kinase): ExTRI2; PMID 28666352
- CHEK1 (checkpoint kinase 1): ExTRI2 (2 up, 0 down); PMID 21504906
- LRWD1 (leucine rich repeats and WD repeat domain containing 1): ExTRI2; PMID 33044890
- TP53 (tumor protein p53): ExTRI2 (5 up, 0 down); PMID 34712656, 20173098, 21558276, 36158256
- BIRC5 (baculoviral IAP repeat containing 5): ExTRI2; PMID 34712656

Targets with no sign in the literature, given a positive sign by the database's default rules (1):
- RAD51 (RAD51 recombinase): ExTRI2; PMID 28575658, 33842359

Regulator: RFWD3 (ring finger and WD repeat domain 3)
